MNXR119886: reaction in the MetaNetX namespace

Reaction: Glandicoline A + a reduced flavin + O2 = glandicoline B + an oxidized flavin + H2O
Not balanced or not checked.
Compounds:
- Glandicoline A (MNXM1363672; keggC:C22166), C22H21N5O3, charge 0, SMILES C=CC(C)(C)C12C=C(O)C(=O)N3/C(=C\C4=CNC=N4)C(=O)NC31NC1=CC=CC=C12
- a reduced flavin (MNXM728238; chebi:62787), C12H11N4O2*, charge 0, SMILES [*]N1C2=CC(C)=C(C)C=C2NC2=C1NC(=O)NC2=O
- O2 (MNXM735438; chebi:15379), O2, charge 0, SMILES O=O
- glandicoline B (MNXM1363716; chebi:134347), C22H21N5O4, charge 0, SMILES C=CC(C)(C)[C@]12C=C(O)C(=O)N3/C(=C/C4=CNC=N4)C(=O)N[C@@]31N(O)C1=CC=CC=C12
- an oxidized flavin (MNXM729100; chebi:60531), C12H8N4O2*, charge -1, SMILES [*]N1C2=CC(C)=C(C)C=C2N=C2C(=O)[N-]C(=O)N=C21
- H2O (WATER; mnx:WATER), H2O, charge 0, SMILES [H]O[H]
EC numbers: 1.14.14

The same reaction in each source database:
- MetaCyc RXN-16144: glandicoline A + a reduced [NADPH-hemoprotein reductase] + dioxygen => glandicoline B + an oxidized [NADPH-hemoprotein reductase] + H2O
